# HSP70-BAG5-PARK2 complex

Organism: Homo sapiens

## Subunits
BAG family molecular chaperone regulator 5 (BAG5, UniProt Q9UL15). Inhibits both auto-ubiquitination of PARK2 and ubiquitination of target proteins by PARK2 (By similarity). May function as a nucleotide exchange factor for HSP/HSP70, promoting ADP release, and activating Hsp70-mediated refolding.
E3 ubiquitin-protein ligase parkin (PARK2, UniProt O60260), EC 6.3.2.-. Functions within a multiprotein E3 ubiquitin ligase complex, catalyzing the covalent attachment of ubiquitin moieties onto substrate proteins. These substrates include SYT11, CCNE1, GPR37, STUB1, a 22 kDa O-linked glycosylated isoform of SNCAIP, SEPT5 and AIMP2. May play a more general role in the ubiquitin proteasomal pathway by participating in the removal and/or detoxification of abnormally folded or damaged protein. Limits the production of reactive oxygen species (ROS). Loss of this ubiquitin ligase activity appears to be the mechanism underlying pathogenesis of PARK2. May protect neurons against alpha synuclein toxicity, proteasomal dysfunction, GPR37 accumulation, and kainate-induced excitotoxicity. May play a role in controlling neurotransmitter trafficking at the presynaptic terminal and in calcium-dependent exocytosis. Regulates cyclin E during neuronal apoptosis. May represent a tumor suppressor gene